Reaction: Phenylalanyl-Lysyl-Alanine [side 1] = Phenylalanyl-Lysyl-Alanine [side 2]
Mass and charge balanced. Transport between compartments.
Compounds:
- Phenylalanyl-Lysyl-Alanine (MNXM744837; biggM:phelysala), C18H29N4O4, charge 1, SMILES C[C@@H](NC(=O)[C@H](CCCC[NH3+])NC(=O)[C@H](N)CC1=CC=CC=C1)C(=O)O

The same reaction in each source database:
- BiGG: Phenylalanyl-Lysyl-Alanine [model boundary] = Phenylalanyl-Lysyl-Alanine [extracellular]

Names: Exchange of PheLysAla

Source identifiers: BiGG EX_phelysala_e
MetaNetX MNXR157021
